Transcription factor: ZBTB4 (zinc finger and BTB domain containing 4)
Species: Homo sapiens
Database: CollecTRI
Content: signed transcription factor to target gene interactions collected from curated and text-mined resources

Repressed targets (1):
- CDKN1A (cyclin dependent kinase inhibitor 1A): ExTRI, GEREDB; PMID 18451802, 19448668

Targets with no sign in the literature, counted as activated by default (13):
- AQP1 (aquaporin 1 (Colton blood group)): ExTRI; PMID 18451802
- CBFA2T3 (CBFA2/RUNX1 partner transcriptional co-repressor 3): ExTRI; PMID 23251453
- COQ8A (coenzyme Q8A): ExTRI; PMID 20144594
- FZD7 (frizzled class receptor 7): ExTRI; PMID 20144594
- ITGB1 (integrin subunit beta 1): ExTRI; PMID 20144594
- NCKAP1 (NCK associated protein 1): ExTRI; PMID 20144594
- RPL41 (ribosomal protein L41): ExTRI; PMID 20144594
- RPL7 (ribosomal protein L7): ExTRI; PMID 20144594
- RPS12 (ribosomal protein S12): ExTRI; PMID 20144594
- RPS15A (ribosomal protein S15a): ExTRI; PMID 20144594
- RPS6 (ribosomal protein S6): ExTRI; PMID 20144594
- SIN3A (SIN3 transcription regulator family member A): ExTRI; PMID 18451802
- SRSF2 (serine and arginine rich splicing factor 2): ExTRI; PMID 20144594
